Ribulose-phosphate 3-epimerase (rpe, b3386, UniProt P0AG07); also called Pentose-5-phosphate 3-epimerase, PPE, R5P3E

Organism: Escherichia coli K-12 MG1655
EC: 5.1.3.1
General function: Involved in catalytic activity
Specific function: D-ribulose 5-phosphate = D-xylulose 5- phosphate

Pathways
Carbon fixation in photosynthetic organisms (ec00710); Metabolic pathways (eco01100); Microbial metabolism in diverse environments (ec01120); Pentose and glucuronate interconversions (ec00040); Pentose phosphate pathway (ec00030)

Reactions
D-Ribulose 5-phosphate => Xylulose 5-phosphate (PMID 22102590)
D-Ribulose 5-phosphate <=> Xylulose 5-phosphate

Metabolites
D-Ribulose 5-phosphate; Xylulose 5-phosphate

Gene Ontology
Function: catalytic activity; isomerase activity; racemase and epimerase activity; racemase and epimerase activity, acting on carbohydrates and derivatives; ribulose-phosphate 3-epimerase activity
Process: carbohydrate metabolic process; metabolic process; primary metabolic process

References
PMID 9278503, PMID 16738553, PMID 7603433